# Fazpilodemab (USAN/INN)
KEGG drug D12490

Properties
* Formula: C6418H9916N1700O2029S43
* Exact mass: 144643.2997
* Mol weight: 144732.45
* Type: Peptide Bispecific antibody
* Sequence: (Heavy chain) EVQLVESGGG LVQPGGSLRL SCAASDFSLT TYGVHWVRQA PGKGLEWLGV IWSGGSTDYN AAFISRLTIS KDNSKNTVYL QMNSLRAEDT AVYYCARDYG STYVDAIDYW GQGTLVTVSS ASTKGPSVFP LAPSSKSTSG GTAALGCLVK DYFPEPVTVS WNSGALTSGV HTFPAVLQSS GLYSLSSVVT VPSSSLGTQT YICNVNHKPS NTKVDKKVEP KSCDKTHTCP PCPAPELLGG PSVFLFPPKP KDTLMISRTP EVTCVVVDVS HEDPEVKFNW YVDGVEVHNA KTKPREEQYG STYRVVSVLT VLHQDWLNGK EYKCKVSNKA LPAPIEKTIS KAKGQPREPQ VYTLPPSREE MTKNQVSLSC AVKGFYPSDI AVEWESNGQP ENNYKTTPPV LDSDGSFFLV SKLTVDKSRW QQGNVFSCSV MHEALHNHYT QKSLSLSPGK (heavy chain) EVQLVESGGG LVQPGGSLRL SCAASGFTFT SNYISWVRQA PGKGLEWVGE IDPYDGDTYY ADSVKGRFTI SADTSKNTAY LQMNSLRAED TAVYYCATGT DVMDYWGQGT LVTVSSASTK GPSVFPLAPS SKSTSGGTAA LGCLVKDYFP EPVTVSWNSG ALTSGVHTFP AVLQSSGLYS LSSVVTVPSS SLGTQTYICN VNHKPSNTKV DKKVEPKSCD KTHTCPPCPA PELLGGPSVF LFPPKPKDTL MISRTPEVTC VVVDVSHEDP EVKFNWYVDG VEVHNAKTKP REEQYGSTYR VVSVLTVLHQ DWLNGKEYKC KVSNKALPAP IEKTISKAKG QPREPQVYTL PPSREEMTKN QVSLWCLVKG FYPSDIAVEW ESNGQPENNY KTTPPVLDSD GSFFLYSKLT VDKSRWQQGN VFSCSVMHEA LHNHYTQKSL SLSPGK (Light chain) DIVLTQSPDS LAVSLGERAT INCRASESVE SYGNRYMTWY QQKPGQPPKL LIYRAANLQS GVPDRFSGSG SGTDFTLTIS SLQAEDVAVY YCQQSNEDPW TFGQGTKVEI KRTVAAPSVF IFPPSDEQLK SGTASVVCLL NNFYPREAKV QWKVDNALQS GNSQESVTEQ DSKDSTYSLS STLTLSKADY EKHKVYACEV THQGLSSPVT KSFNRGEC (light chain) DIQMTQSPSS LSASVGDRVT ITCRASQDVS TAVAWYQQKP GKAPKLLIYS ASFLYSGVPS RFSGSGSGTD FTLTISSLQP EDFATYYCQQ SYTTPPTFGQ GTKVEIKRTV AAPSVFIFPP SDEQLKSGTA SVVCLLNNFY PREAKVQWKV DNALQSGNSQ ESVTEQDSKD STYSLSSTLT LSKADYEKHK VYACEVTHQG LSSPVTKSFN RGEC (Disulfide bridge: H22-H95, H147-H203, H223-L218, H264-H324, H370-H428, H229-h225, H232-h228, h22-h96, h219-l214, h143-h199, h260-h320, h366-h424, L23-L92, L138-L198, l23-l88, l134-l194)

Efficacy
* Hypoglycemic

Targets
* KLB
* FGFR1 (CD331)

Pathways of the targets
* Thermogenesis (hsa04714)

Classification
* Target-based classification of drugs > Protein kinases > Receptor tyrosine kinases (RTK) > FGFR family > FGFR1 (CD331)
* Target-based classification of drugs > Transporters > Other transporters > Auxiliary transport proteins (TC:8.A) > KLB

Comment
* Treatment of type 2 diabetes mellitus and non-alcoholic fatty liver disease

Cross-references
* CAS: 2517935-02-1
* PubChem: 497620903
